Pathway figure: NRF2 regulates metabolism
Paper: NRF2, a Transcription Factor for Stress Response and Beyond. Feng He, et al. Int J Mol Sci. 2020 Jul;21(13):4777. PMC7369905, Figure 3
Automatic matches of the figure's words to Homo sapiens gene names (unchecked): PGD, FBP1, F2, TKT, TALDO1, PPAT, MTHFD2, FADS1, ELOVL7, ENO1, ENO4, PCK1, ME1, PKM, IDH1, GLS2, SLC1A5, GCLM, GCLC, FTL, SLC7A11, GSS, CAT, SOD1, GPT2

Caption: NRF2 regulates metabolism. NRF2 upregulates expression of genes involved in the glycolysis, glycogen metabolism, pentose phosphate pathway, one carbon metabolism, amino acid metabolism, nucleotide biosynthesis, glutaminolysis, fatty acid synthesis, heme metabolism, and glutathione synthesis and utilization (colored in red). NRF2 downregulates the expression of genes involved in the gluconeogenesis (colored in blue). Enzyme reactions that produce NADPH are indicated and colored in green. Enzyme abbreviations: ELOVL7, fatty acid elongase 7; FADS1, fatty acid desaturase 1; G6PD, glucose-6-phosphate dehydrogenase; GCLC, glutamate-cysteine ligase, catalytic subunit; GCLM, glutamate-cysteine ligase, modifier subunit; GLS2, glutaminase 2; GPT2, glutamic pyruvate transaminase; GSS, glutathione synthetase; IDH1, isocitrate dehydrogenase 1; ME1, malic enzyme 1; MTFHD2, methylenetetrahydrofolate dehydrogenase 2; PGD, 6-phosphogluconate dehydrogenase; PHGDH, phosphoglycerate dehydrogenase; PPAT, phosphoribosyl pyrophosphate amidotransferase; TALDO, transaldolase; TKT, transketolase; TXN, thioredoxin; SLC7A11, Solute Carrier Family 7 Member 11; SLC1A5, solute carrier family 1, member 5; HK1, hexokinase 1; GPI1 glucose phosphate isomerase 1; PFK2, 6-phosphofructo-2-kinase; ALDA, aldolase A, fructose-bisphosphate; Eno1,4, enolase 1 and enolase 4; PKM, pyruvate kinase, muscle; GR, glutathione reductase; GPx, glutathione peroxidase; SOD1, superoxide dismutase 1; CAT, catalase; HO-1, heme oxygenase-1; FPN1; ferroportin 1; BLVR, biliverdin reductase; FTH, ferritin heavy chain; FTL, ferritin light chain; PDM, phosphoglucomutase; GBE1, glycogen branching enzyme. Metabolite abbreviations: G-6-P, glucose 6-phosphate; G-1-P, glucose 1-phosphate; F-6-P, fructose 6-phosphate; F-1,6-BP, fructose 1,6-bisphosphate; F-2,6-BP, fructose 2,6-bisphosphate; GA-3-P, glyceraldehyde 3-phosphate; 1,3-PG, 1,3-phosphoglycerate; 3-PG, 3-phosphoglycerate; 2-PG, 2-phosphoglycerate; PEP, phosphoenolpyruvate; UDP-G, uracil-diphosphate glucose; 6-P-GL, 6-phosphogluconolactone; 6-PG, 6-phosphogluconate; R-5-P, ribulose 5-phosphate; 5-PRA, phosphoribosylamine; PRPP, 5-phosphoribosyl-α-1-pyrophosphate; THF, tetrahydrofolate; CH2-THF, 5,10-methylene-tetrahydrofolate; CHO-THF, 10-formyl- tetrahydrofolate; IMP, inosine monophosphate; AMP, adenosine monophosphate; GMP, guanosine monophosphate. Gly, glycine; Ala, alanine; Cys, cysteine; Glu, glutamate; Gln, glutamine; aKG, a-ketoglutarate; Y-Glu-Cys, gamma-glutamyl cysteine; Acetyl-CoA, acetyl-coenzyme A; NADPH, Nicotinamide adenine dinucleotide phosphate, reduced.
